Organism: Herpetosiphon aurantiacus ATCC 23779
Source: RegPrecise 3
Regulator type: RNA regulatory element
Size: 2 genes in 1 operons
Method: comparative genomics reconstruction; positions are relative to the first gene's start codon

Regulated operons:
Operon ribX-ribY
  Element: TTGGTCTTCAGGGTT... at -285 (score 99.7)
  ribX (Haur_1578): Predicted riboflavin ABC transporter, transmembrane component RibX
  ribY (Haur_1579): Predicted riboflavin ABC transporter, substrate-binding component RibY

Regulon: FMN regulon
Biological process: Riboflavin biosynthesis
Effector: Flavin mononucleotide
Regulator family: RF00050
Regulog: FMN - Chloroflexia
